L-methionine biosynthesis via de novo pathway in Halothiobacillus neapolitanus (strain ATCC 23641 / DSM 15147 / CIP 104769 / NCIMB 8539 / c2) (Thiobacillus neapolitanus)

Class: Amino-acid biosynthesis

Sub-pathway: O-succinyl-L-homoserine from L-homoserine
Step 1 of 1: Homoserine O-succinyltransferase, gene metXS (Hneap_1837), UniProt D0L1T6, EC 2.3.1.46
  L-homoserine + succinyl-CoA = O-succinyl-L-homoserine + CoA [RHEA:22008] PMID:28581482
  Location: Cytoplasm
  Evidence for the pathway: by sequence model
